Organism: Bacillus thuringiensis subsp. konkukian (strain 97-27)

Sub-pathway: CTP from cytidine
Step 1 of 3: Uridine kinase, gene udk (BT9727_4113), UniProt Q6HDE5, EC 2.7.1.48
  uridine + ATP = UMP + ADP + H(+) [RHEA:16825]
  cytidine + ATP = CMP + ADP + H(+) [RHEA:24674]
  Location: Cytoplasm
  Evidence for the pathway: by sequence model

Pathway: CTP biosynthesis via salvage pathway (pyrimidine metabolism) in Bacillus thuringiensis subsp. konkukian (strain 97-27).
